Compound: THTA
KEGG compound C11072
Also called: 2-Tetrahydrothiopheneacetic acid

Properties:
Formula: C6H10O2S
Exact mass: 146.0402
Mol weight: 146.21

Cross-references:
PubChem: 13254
ChEBI: 9383
NIKKAJI: J228.021C
